Target: DELEC1
Organism: Homo sapiens
Identifier: Q9P2X7
Protein name: Deleted in esophageal cancer 1

Regulation collected from pathway and interaction resources:
1. AR (Androgen receptor) regulates transcription of DELEC1 [HTRIdb; PMID 20610535]
2. CLOCK (Circadian locomoter output cycles protein kaput) induces transcription of DELEC1 [TRRUST; PMID 14672706]
3. HDAC2 (Histone deacetylase 2) regulates transcription of DELEC1 [TRRUST; PMID 21317427]
4. TP63 (Tumor protein 63) induces transcription of DELEC1 [ExTRI, TRRUST; PMID 21317427]

Intercellular roles and location: intracellular, transmembrane